Fpr1 (MGI:MGI:107443)
Organism: Mus musculus
Type: Gene Ontology causal activity model

Annotated activities:
- Fpr1 has N-formyl peptide receptor activity [GO_REF:0000008]
- Fpr1 acts causally upstream of or within phospholipase C-activating G protein-coupled receptor signaling pathway [PMID 22859307]
- Fpr1 acts causally upstream of or within chemotaxis [PMID 12470609]
- Fpr1 acts causally upstream of or within G protein-coupled receptor signaling pathway [PMID 12470609]